Text mining of the figure suggests these Homo sapiens genes: STAT3, SOCS3, ARNT2

Caption: Phosphatidylinositol 3-kinase (PI3K)-Akt-glycogen synthase kinase 3 (GSK3) signalling is required for expression of a subset of interleukin-10 (IL-10) inducible genes. Effective induction of certain genes by IL-10 is dependent on PI3K-mediated signalling in human macrophages, which is activated by various cytokines and growth factors.
Paper: Interleukin-10-induced gene expression and suppressive function are selectively modulated by the PI3K-Akt-GSK3 pathway. Taras T Antoniv, et al. Immunology. 2011 Apr;132(4):567-577. PMC3075510, F9
Pathway figure: Phosphatidylinositol 3-kinase (PI3K)-Akt-glycogen synthase kinase 3 (GSK3) signalling is required for expression of a subset of interleukin-10 (IL-10) inducible genes
